Arabinose
Rattus norvegicus, Comparative Toxicogenomics Database, MeSH D001089

Effects on cell and tissue processes:
- [Vorinostat affects arabinose metabolic process] which results in decreased abundance of Arabinose, in Serum (PMID 28084089)
